A drug

[Properties]
Formula: C18H25N3O5
Exact mass: 363.1794
Mol weight: 363.41

[Efficacy]
Antihypertensive, Angiotensin-converting enzyme inhibitor

[Targets]
ACE (CD143)

[Pathways of the targets]
Renin-angiotensin system (hsa04614)

[Class]
Cardiovascular agent
DG01925  Renin-angiotensin system inhibitor
DG01501  Angiotensin-converting enzyme inhibitor
DG03231  Antihypertensive
DG01501  Angiotensin-converting enzyme inhibitor

The drug described above: Libenzapril (USAN/INN)
KEGG drug D03758

[Classification]
Drug groups > Cardiovascular agent > DG01925  Renin-angiotensin system inhibitor > DG01501  Angiotensin-converting enzyme inhibitor
Drug groups > Cardiovascular agent > DG03231  Antihypertensive > DG01501  Angiotensin-converting enzyme inhibitor
Target-based classification of drugs > Peptidases and inhibitors > Metallo peptidases > Family M2 > ACE (CD143)

[Cross-references]
CAS: 109214-55-3
PubChem: 17397847
LigandBox: D03758
NIKKAJI: J227.666F
